# MFS transporter, SHS family, lactate transporter
KEGG ortholog K08178
Symbol: JEN

## Functional classification
- KEGG Orthology (KO) > Brite Hierarchies > Protein families: signaling and cellular processes > Transporters
- Transporters > Major facilitator superfamily (MFS) > Organic acid transporters > Sialate:H+ symporter (SHS) family

## Genes in model organisms
- Saccharomyces cerevisiae (budding yeast): JEN1
- Mycobacterium tuberculosis H37Rv: nanT

## Cross-references
- COG: COG0477
- TC: 2.A.1.12

## References
- Casal M et al. The lactate-proton symport of Saccharomyces cerevisiae is encoded by JEN1. J Bacteriol 181:2620-3 (1999) doi:10.1128/JB.181.8.2620-2623.1999
- Pacheco A et al. Lactic acid production in Saccharomyces cerevisiae is modulated by expression of the monocarboxylate transporters Jen1 and Ady2. FEMS Yeast Res 12:375-81 (2012) doi:10.1111/j.1567-1364.2012.00790.x
